Class: enzyme

Ligands:
A-366 (inhibitor, inhibition; pIC50 8.5; human; PMID 24900801)
BIX-01294 (inhibitor, inhibition; pIC50 4.4; human; PMID 17289593)
MS8709 (inhibitor, inhibition; human; PMID 38464025)
UNC0638 (inhibitor, inhibition; pIC50 7.7; human; PMID 21743462)
UNC0642 (inhibitor, inhibition; pIC50 8.6; human; PMID 24102134)

Target: euchromatic histone lysine methyltransferase 1
Family: Histone methyltransferases (HMTs)
Genes: human EHMT1; mouse Ehmt1; rat Ehmt1